A human gene variant entry

## Variations
  mutation M918T; ClinVar: 13919; dbSNP: rs74799832; COSM: 965
  mutation C634F; ClinVar: 13911; dbSNP: rs75996173; COSM: 1237919
  mutation A883F; ClinVar: 38629; dbSNP: rs377767429; COSM: 981
  mutation V804M; ClinVar: 37102; dbSNP: rs79658334; COSM: 86004
  mutation S891A; ClinVar: 13951; dbSNP: rs75234356; COSM: 9213759

## Networks
  ERK signaling (cancer) (nt06210)
  PI3K signaling (cancer) (nt06214)
  MAPK signaling (nt06526)
  PI3K signaling (nt06530)

## Diseases
  Thyroid cancer (H00032)

## Drugs that target it
  Selpercatinib: D11713<JP/US>

This variant is RET mutation.
KEGG variant 5979v2, Homo sapiens
Type: Gain of function
Gene: RET  proto-oncogene tyrosine-protein kinase receptor Ret isoform a precursor

## References
  Yeganeh MZ et al. RET proto oncogene mutation detection and medullary thyroid carcinoma prevention. Asian Pac J Cancer Prev 16:2107-17 (2015) doi:10.7314/apjcp.2015.16.6.2107
  Romei C et al. A comprehensive overview of the role of the RET proto-oncogene in thyroid carcinoma. Nat Rev Endocrinol 12:192-202 (2016) doi:10.1038/nrendo.2016.11
  Accardo G et al. Genetics of medullary thyroid cancer: An overview. Int J Surg 41 Suppl 1:S2-S6 (2017) doi:10.1016/j.ijsu.2017.02.064
  Arighi E et al. RET tyrosine kinase signaling in development and cancer. Cytokine Growth Factor Rev 16:441-67 (2005) doi:10.1016/j.cytogfr.2005.05.010
